A KEGG ortholog group

Name of this ortholog: Quaranjavirus RNA-directed RNA polymerase catalytic subunit
KEGG ortholog K26278
Symbol: PB1
EC: 2.7.7.48
